Reaction: ubiquinone-8 (MNXM1368798) + methanol (MNXM729799) + H2O (WATER) = ubiquinol-8 (MNXM191) + O2 (MNXM735438) + methane (MNXM739586)
Mass and charge balanced.
Compounds:
- ubiquinone-8 (MNXM1368798; chebi:61683), C49H74O4, charge 0, SMILES COC1=C(OC)C(=O)C(C/C=C(\C)CC/C=C(\C)CC/C=C(\C)CC/C=C(\C)CC/C=C(\C)CC/C=C(\C)CC/C=C(\C)CCC=C(C)C)=C(C)C1=O
- methanol (MNXM729799; chebi:17790), CH4O, charge 0, SMILES [H]OC([H])([H])[H]
- H2O (WATER; mnx:WATER), H2O, charge 0, SMILES [H]O[H]
- ubiquinol-8 (MNXM191; chebi:61682), C49H76O4, charge 0, SMILES COC1=C(O)C(C)=C(C/C=C(\C)CC/C=C(\C)CC/C=C(\C)CC/C=C(\C)CC/C=C(\C)CC/C=C(\C)CC/C=C(\C)CCC=C(C)C)C(O)=C1OC
- O2 (MNXM735438; chebi:15379), O2, charge 0, SMILES O=O
- methane (MNXM739586; chebi:16183), CH4, charge 0, SMILES [H]C([H])([H])[H]

The same reaction in each source database:
- ModelSEED: O2 + Methane + Ubiquinol-8 = H2O + Methanol + Ubiquinone-8

Names: methane,quinol:oxygen oxidoreductase; RXN-12219.c.metaexp.CPD-9956_UBIQUINONE-8; methane monooxygenase (particulate); RXN-12219.e.metaexp.CPD-9956_UBIQUINONE-8
EC numbers: 1.14.18.3 (methane monooxygenase (particulate))
Source identifiers: ModelSEED rxn37117, ModelSEED rxn37124
MetaNetX MNXR182198
